MetaCyc pathway class: Salicylate Degradation

ModelSEED biochemistry holds 9 reactions in this class.

Broader classes: Aromatic Compound Degradation; Degradation/Utilization/Assimilation

Pathways whose reactions all fall in this class (4):
- salicylate degradation I (1 reactions)
- salicylate degradation II (2 reactions)
- salicylate degradation III (1 reactions)
- salicylate degradation IV (5 reactions)